A biosynthetic gene cluster
Organism: Aspergillus nidulans FGSC A4 (NCBI taxon 227321)
Biosynthetic class: PKS, Iterative type I
Locus: AACD01000135.1, positions 122623-149174. Evidence linking the locus to the compound: Knock-out studies; Gene expression correlated with compound production
Annotation: completeness partial, quality questionable.

Genes, in cluster order
- AN7907.2 (EAA59561.1; 162 aa, - strand): hypothetical protein
- AN7908.2 (EAA59562.1; 325 aa, - strand): hypothetical protein
- orsA (AN7909.2, EAA59563.1; 2103 aa, - strand): polyketide synthase. role: scaffold biosynthesis (shown by knock-out); domain order SAT - PKS_KS(Iterative-KS) - PKS_AT - PT - ACP - ACP - Thioesterase
- AN7910.2 (EAA59564.1; 213 aa, + strand): NTF2-like superfamily protein, putative
- orsB (AN7911.2, EAA59565.1; 331 aa, - strand): aminohydrolase, putative. role: tailoring (shown by knock-out)
- orsC (AN7912.2, EAA59566.1; 369 aa, + strand): tyrosinase, putative. role: tailoring (shown by knock-out)
- orsD (AN7913.2, EAA59567.1; 501 aa, - strand): conserved hypothetical protein
- orsE (AN7914.2, EAA59568.1; 348 aa, + strand): alcohol dehydrogenase, putative. predicted role: biosynthetic, additional; domain order PKS_ER
- bglD (AN7915.2, EAA59569.1; 858 aa, - strand): glucosidase, putative
- AN7916.2 (EAA59570.1; 552 aa, - strand): hypothetical protein. predicted role: biosynthetic, additional

Assembly line
Module 1 on orsA (PKS modular): ketosynthase - acyltransferase - product_template - thioesterase - ACP - ACP - ACP. iterative

References: PMID 20174687, PMID 9448638, PMID 19666480

This cluster makes F9775A, F9775B, orsellinic acid (MIBiG BGC0000057).

Compounds
- F9775A: C21H16O8, 396.0845 Da; SMILES CC1=CC2=C(C(=C1)O)OC3=C(O2)C4(C5C(=CC(=O)C5(C(=O)C4=C(C3=O)O)O)C)C; bioactivity: inhibitor; database ids pubchem:9843671
- F9775B: C21H16O8, 396.0845 Da; SMILES CC1=CC2=C(C(=C1)O)OC3=C(O2)C(=O)C(=C4C3(C5C(=CC(=O)C5(C4=O)O)C)C)O; bioactivity: inhibitor; database ids pubchem:25235989
- orsellinic acid: C8H8O4, 168.0423 Da; SMILES CC1=CC(=CC(=C1C(=O)O)O)O; database ids pubchem:68072